IGHM: pathway-derived functional interactions
Reactome functional interaction network. Organism: Homo sapiens.

- IGHM acts on and is acted on by [catalysis, same complex, shared input] BLNK, BTK, CD79A, CD79B, GRB2, IGHV, IGHV1-2, IGHV1-46, IGHV1-69, IGHV2-5, IGHV2-70, IGHV3-11, IGHV3-13, IGHV3-23, IGHV3-30, IGHV3-33, IGHV3-48, IGHV3-53, IGHV3-7, IGHV3-9, IGHV4-34, IGHV4-39, IGHV4-59, IGHV7-81, IGKC, IGKV1-12, IGKV1-16, IGKV1-17, IGKV1-33, IGKV1-39, IGKV1-5, IGKV1D-12, IGKV1D-16, IGKV2-29, IGKV2-30, IGKV2D-28, IGKV2D-30, IGKV2D-40, IGKV3-11, IGKV3-15, IGKV3-20, IGKV3D-20, IGKV4-1, IGKV5-2, IGLC1, IGLC2, IGLC3, IGLC6, IGLC7, IGLV, IGLV1-40, IGLV1-44, IGLV1-47, IGLV1-51, IGLV2-11, IGLV2-14, IGLV2-23, IGLV2-8, IGLV3-1, IGLV3-19, IGLV3-21, IGLV3-25, IGLV3-27, IGLV6-57, IGLV7-43, NCK1, PLCG2, SH3KBP1, SOS1, VAV1.
- IGHM acts on and is acted on by [catalysis, shared input] IGHD.
- IGHM inhibits (-) and is acted on by [catalysis, inhibition] BLK, FYN, LYN.
- IGHM is acted on by [catalysis, inhibition, same complex, shared input] SYK.
- IGHM is functionally linked, without direction, to [same complex, same reaction, shared input] CD22, PTPN6.
- IGHM is functionally linked, without direction, to [same complex, shared input] IGLL1, VPREB1, VPREB3.